Mobp (MGI:MGI:108511)
Organism: Mus musculus
Type: Gene Ontology causal activity model

Annotated activities:
- Mobp has structural constituent of myelin sheath [PMID 10077700]
Other statements:
- Mobp (located in mitochondrion) [PMID 18614015]